Caption: Diagram showing the interactions of the cell signaling studied in sensitive and resistant lines. Signaling in PX-866 sensitive tumors comes from an increased reliance on the PI-3-kinase pathway, arising from aberrant activation through growth factors (GF) or mutated components of the pathway itself (*). Tumors with an activated Ras protein show a minimal response to inhibition of the PI-3-kinase pathway due to a shared reliance on alternate signaling pathways including the Raf and RalGDS pathways.
Paper: Mutations in the phosphatidylinositol-3-kinase pathway predict for antitumor activity of the inhibitor PX-866 while oncogenic Ras is a dominant predictor for resistance. NathanT. Ihle, et al. Cancer Res. ;69(1):143-150. PMC2613546, F5
Pathway figure: Antitumor activity and resistance of the inhibitor PX-866
